Predicted human protein complexes, hu.MAP 2.0, confidence level 2 of 5 (1 is the highest)

Complex 02536: A2M, PZP
Complex 02566: ZNF561, ZNF562
Complex 02567: ITPRID2, FKBP15
Complex 02583: CTDSP1, CTDSP2
Complex 02611: PIK3R2, PIK3R1
Complex 02615: AIRIM, CINP
Complex 02625: CYP4F12, CYP4F2, CYP4F8
Complex 02626: FUBP1, UBE2C
Complex 02635: NDUFAF1, ACAD9, ECSIT
Complex 02640: PRKAR1B, PRKAR1A, PRKACG, GPR161, PRKACB, AKAP3
Complex 02642: TPD52L2, TPD52
Complex 02647: ZFP41, FBLN1
Complex 02648: INPP4A, NXT2
Complex 02657: TRIM47, KLHL3, TRIM8, KLHL2
Complex 02662: PIPOX, ELP4
Complex 02663: EPB41L3, KRT222
Complex 02666: SH3PXD2A, ZNF764
Complex 02667: AKR1A1, HIBCH, UPP1, GSR
Complex 02677: ATP1A2, ATP1A4, P2RY8
Complex 02678: YEATS4, EPC2, ING3, KAT5, EPC1
Complex 02686: HSD17B14, PPIAL4D, TALDO1, PGLS
Complex 02687: RRAGC, RRAGD, RRAGA
Complex 02690: PPIL3, FUBP3
Complex 02699: MMGT1, EMC10, EMC7, EMC6, EMC8, EMC1, EMC4, EMC3, EMC2
Complex 02714: PPP1R1A, ANXA8, ACTA1, DMC1, CAP1
Complex 02718: CFHR2, CFHR1
Complex 02719: PPP2R3A, LIMD1, LPP
Complex 02738: IFT70A, IFT46, IFT22, IFT74
Complex 02747: DYNC1LI1, DYNC1LI2, DYNC1I2
Complex 02748: GRK5, GRK6
Complex 02753: RNF126, UBL4A, GET4, GET3, BAG6
Complex 02758: PPP3R1, PPP3CB, PPP3CC, PPP3CA, ARMT1, RCAN3
Complex 02759: CFHR3, CFH
Complex 02762: CACUL1, KBTBD4
Complex 02781: NCAPH2, NCAPD2, NCAPG2, NCAPD3, NCAPG, NCAPH, SMC2, SMC4
Complex 02785: XRCC4, APTX, LIG4
Complex 02786: TMEM79, MPZL3, FLOT1, FLOT2
Complex 02791: DCLK1, DCX
Complex 02797: ARL5A, S1PR2
Complex 02810: ZNF511, TMCO6